cytidylate cyclase
KEGG ortholog K27604
Symbol: pycC
EC: 4.6.1.6

## Reactions catalysed
CTP <=> 3',5'-Cyclic CMP + Diphosphate (R00574)

## Pathways
Pyrimidine metabolism (map00240)

## Functional classification
Enzymes > 4. Lyases > 4.6  Phosphorus-oxygen lyases > 4.6.1  Phosphorus-oxygen lyases (only sub-subclass identified to date) > 4.6.1.6  cytidylate cyclase

## Cross-references
COG: COG2114
GO: 0047805

## References
Tal N et al. Cyclic CMP and cyclic UMP mediate bacterial immunity against phages. Cell 184:5728-5739.e16 (2021) doi:10.1016/j.cell.2021.09.031
